RAB19 (RAB19, member RAS oncogene family)
Signalling relations curated in SPIKE. Organism: Homo sapiens.

- Member of: Rab GTPases (family)